Gluconeogenesis in Maridesulfovibrio salexigens (strain ATCC 14822 / DSM 2638 / NCIMB 8403 / VKM B-1763) (Desulfovibrio salexigens)

Class: Carbohydrate biosynthesis

Member: Fructose-1,6-bisphosphatase class 1, gene fbp (Desal_1815), UniProt C6BTU7, EC 3.1.3.11
  beta-D-fructose 1,6-bisphosphate + H2O = beta-D-fructose 6-phosphate + phosphate [RHEA:11064]
  Cofactors: Mg(2+)
  Location: Cytoplasm
  Evidence for the pathway: by sequence model
